Pathway figure: Evaluation of the Trypanosoma brucei 6-oxopurine salvage pathway as a potential target for drug discovery
Paper: Evaluation of the Trypanosoma brucei 6-oxopurine salvage pathway as a potential target for drug discovery. Eva Doleželová, et al. PLoS Negl Trop Dis. 2018 Feb;12(2):e0006301. PMC5843355, F9

Caption: . General structures of ANPs 1–7 and their phosphoramidate prodrugs 1p-7p.
